Organism: Homo sapiens

Regulation collected from pathway and interaction resources:
1. FOXP3 (Forkhead box protein P3) regulates transcription of [this gene product] [HTRIdb; PMID 20554955]
2. Binding partners, no direction known: CEP70 [HuRI, IntAct; PMID 25416956, 32296183]; EMD [HuRI, IntAct; PMID 25416956, 32296183]; TSPYL2 [HINT, HuRI, IntAct; PMID 33961781, 32296183]

Intercellular roles and location: intracellular

Target: ABT1
Identifier: Q9ULW3
Protein name: Activator of basal transcription 1